Organism: Homo sapiens

Components:
BRCA1 (Breast cancer type 1 susceptibility protein, UniProt P38398)
BRCA2 (Breast cancer type 2 susceptibility protein, UniProt P51587), 1 copy
PALB2 (Partner and localizer of BRCA2, UniProt Q86YC2), 1 copy

Disease: Fanconi anemia (FA) [MONDO:0019391]: a hereditary DNA repair disorder characterized by progressive pancytopenia with bone marrow failure, variable congenital malformations and predisposition to develop hematological or solid tumors.; Hereditary breast and ovarian cancer syndrome [MONDO:0003582]: an autosomal dominant inherited syndrome caused by mutations in the BRCA1 or BRCA2 genes. Patients are at high risk of developing breast cancer, particularly before the age of fifty, high risk of developing a second primary breast cancer, and high risk of developing both breast and ovarian cancer.; Familial pancreatic carcinoma [MONDO:0015278]: defined by the presence of pancreatic cancer (PC) in two or more first-degree relatives.; Hereditary breast cancer [MONDO:0016419]: breast carcinoma that has developed in relatives of patients with history of breast carcinoma.
PDB structures: 3eu7
hu.MAP: huMAP3_04106.1
Evidence: physical interaction evidence used in manual assertion (ECO:0000353); intact:EBI-16186927
References: PMID 19609323, PMID 32185139, PMID 19369211, PMID 28398198, PMID 19268590

Complex: BRCA1-PALB2-BRCA2 homologous recombination DNA repair complex
Complex Portal accession: CPX-845
Also called: BRCA1-FANCD1-FANCN complex; BRCA complex

Potentiates homologoues recombinational DNA repair (HR) by promoting assembly of RAD51 family of DNA repair proteins onto newly synthesized single-stranded DNA. Act downstream of Fanconi anemia proteins and complexes to repair DNA interstrand crosslinks. The MRN complex (CPX-4442) recruits ATM (Q13315) to the site of double-stranded DNA breaks, which then auto-activates and recruits BRCA1, facilitating a shift from non-homologous end-joining to HR. A newly generated single-strand of DNA is covered by replication protein A (RPA) complex (CPX-1878/CPX-1879). PALB2 is phosphorylated on Ser-59 by ATR (Q13535) and the BRCA1-PALB2-BRCA2 complex forms, promoting RPA removal and RAD51 loading. The resulting RAD51-ssDNA filament invades the intact sister chromatid and the strand is extended through the action of DNA polymerases.

Properties: PALB2 acts as a molecular scaffold for complex formation. The C‐terminal region of PALB2 consists of a seven‐bladed WD40‐type beta‐propeller, which provides the binding site for the N‐terminus of BRCA2.

Gene Ontology: double-strand break repair via homologous recombination (GO:0000724); damaged DNA binding (GO:0003684); DNA repair complex (GO:1990391); nucleus (GO:0005634)